# alpha-glucoside transport system ATP-binding protein
KEGG ortholog K10235
Symbol: aglK

Pathways:
ABC transporters (map02010)

Functional classification:
KEGG Orthology (KO) > Brite Hierarchies > Protein families: signaling and cellular processes > Transporters
Transporters > ABC transporters, prokaryotic type > Saccharide, polyol, and lipid transporters > Alpha-glucoside transporter

Cross-references:
COG: COG3839
TC: 3.A.1.1.8

References:
Schneider E. ABC transporters catalyzing carbohydrate uptake. Res Microbiol 152:303-10 (2001) doi:10.1016/S0923-2508(01)01201-3
Willis LB and Walker GC. A novel Sinorhizobium meliloti operon encodes an alpha-glucosidase and a periplasmic-binding-protein-dependent transport system for alpha-glucosides. J Bacteriol 181:4176-84 (1999) doi:10.1128/JB.181.14.4176-4184.1999
